In this diagram, part of the MET gene is depicted on the left in Figure 1A
MET Exon 14 Alterations in Lung Cancer: Exon Skipping Extends Half-Life. Alexander Drilon. Clin Cancer Res. 2016 Jun 15;22(12):2832-2834. PMC4911276, F1

In this diagram, part of the MET gene is depicted on the left in Figure 1A. This portion of the gene includes exons 13, 14, and 15, and introns 13 and 14. DNA is transcribed into pre-mRNA, and introns are spliced out (orange triangles) by normal splicing mechanisms. This process involves the recognition of specific regions along the intron including as 5′ and 3′ splice sites. mRNA is eventually translated into the MET receptor protein. The transmembrane MET receptor is depicted in Figure 1A on the right. Binding of the ligand HGF (red) results in downstream pathway activation and increased cellular proliferation. MET exon 14 encodes a region on the receptor (green) that includes the Y1003 residue. This residue serves as a binding site for the E3 ubiquitin ligase CBL (purple). Ubiquitination tags the MET protein for degradation. In Figure 1B, MET mutations (yellow) that disrupt the branch point and/or 3′ splice site of intron 13, and the 5′ splice site of intron 14 result in aberrant splicing and exon 14 skipping. These mutations normally occur separately (involving a region flanking only one end of exon 14), but are shown here in aggregate for simplicity. MET exon 14 is thus excluded in mRNA that is later translated into a protein product lacking the Y1003 residue. Loss of this region leads to leads to decreased MET receptor ubiquitination by CBL. Decreased degradation results in oncogenesis driven by increased levels of MET. Of note, base substitutions involving Y1003 or exon 14 deletions that span the area encoding this residue can likewise lead to decreased MET degradation without specifically interfering with normal splicing mechanisms.
